EC 1.3.1.9: enoyl-[acyl-carrier-protein] reductase (NADH) (BRENDA) (part 11 of 14)

Protein in Toxoplasma gondii: studied in [Muench 2006, Cheng 2013]; ENR (Q6UCJ9) [Tipparaju 2010]
Natural substrates and products in Toxoplasma gondii: acyl-[acyl-carrier protein] + NAD+ -> trans-2,3-dehydroacyl-[acyl-carrier protein] + NADH + H+ [Muench 2006]; trans-2-enoyl-[acyl-carrier protein] + NADH + H+ -> acyl-[acyl-carrier protein] + NAD+ [Cheng 2013]
Cofactors in Toxoplasma gondii: NADH [Muench 2006, Cheng 2013]
Inhibitors (-) in Toxoplasma gondii: triclosan [Muench 2006, Tipparaju 2010]; (2E)-3-(6-aminopyridin-3-yl)-N-(4-methoxyphenyl)prop-2-enamide [Tipparaju 2010]; (2E)-3-(6-aminopyridin-3-yl)-N-methyl-N-[(1-methyl-1H-indol-2-yl)methyl]prop-2-enamide [Tipparaju 2010]; (2E)-3-[6-(acetylamino)pyridin-3-yl]-N-methyl-N-[(1-methyl-1H-indol-2-yl)methyl]prop-2-enamide [Tipparaju 2010]; (2E)-N-(2-aminobenzyl)-3-(6-aminopyridin-3-yl)prop-2-enamide [Tipparaju 2010]; (2E,4E)-N-[3-chloro-4-(4-chloro-2-hydroxyphenoxy)phenyl]hexa-2,4-dienamide [Tipparaju 2010]; (2E,4E)-N-[4-(2,4-dichlorophenoxy)-3-hydroxyphenyl]hexa-2,4-dienamide [Tipparaju 2010]; 1-(2-chlorobenzyl)-4-[(4-methoxybenzyl)oxy]pyridin-2(1H)-one [Tipparaju 2010]; 1-(3-chloro-4-nitrophenyl)-1,3-dihydro-2H-benzimidazol-2-one [Tipparaju 2010]; 1-(4-nitrobenzoyl)-1,3-dihydro-2H-benzimidazol-2-one [Tipparaju 2010]; 1-(4-nitrobenzyl)-1,3-dihydro-2H-benzimidazol-2-one [Tipparaju 2010]; 1-ethoxy-1-oxopropan-2-yl 5-[2-chloro-4-(trifluoromethyl)phenoxy]-2-nitrobenzoate [Tipparaju 2010]; 1-[(4-nitrophenyl)sulfonyl]-1,3-dihydro-2H-benzimidazol-2-one [Tipparaju 2010]; 2-(2,4-dinitrophenoxy)-5-propylphenol [Tipparaju 2010]; 2-(2-chloro-4-nitrophenoxy)-5-propylphenol [Tipparaju 2010]; 2-(3-chlorophenoxy)-5-propylphenol [Tipparaju 2010]; 2-(3-nitrophenoxy)-5-propylphenol [Tipparaju 2010]; 2-(4-aminophenoxy)-5-propylphenol [Tipparaju 2010]; 2-(4-nitrophenoxy)-5-propylphenol [Tipparaju 2010]; 2-(biphenyl-4-yloxy)-5-chlorophenol [Tipparaju 2010]; 2-amino-N-(5-chloro-2-phenoxyphenyl)pyridine-3-carboxamide [Tipparaju 2010]; 2-[3-(2-hydroxyethyl)phenoxy]-5-propylphenol [Tipparaju 2010]; 3-chloro-4-(2,6-dihydroxy-4-propylphenoxy)benzoic acid [Tipparaju 2010]; 3-chloro-4-(2-hydroxy-4-propylphenoxy)benzonitrile (crystal and binding structure determination, overview) [Tipparaju 2010]; 3-chloro-4-(2-hydroxy-6-methoxy-4-propylphenoxy)benzonitrile [Tipparaju 2010]; 4-(2,6-dihydroxy-4-propylphenoxy)benzamide [Tipparaju 2010]; 4-(2,6-dihydroxy-4-propylphenoxy)benzonitrile [Tipparaju 2010]; 4-(4-hydroxyphenoxy)benzene-1,3-diol [Tipparaju 2010]; 4-(benzyloxy)-1-(2-chloro-4-nitrobenzyl)pyridin-2(1H)-one [Tipparaju 2010]; 4-(benzyloxy)-1-(2-chlorobenzyl)pyridin-2(1H)-one [Tipparaju 2010]; 4-phenoxybenzene-1,3-diol [Tipparaju 2010]; 4-[3-(9H-carbazol-9-yl)propoxy]-1-(2-chlorobenzyl)pyridin-2(1H)-one [Tipparaju 2010]; 4-{[4-(benzyloxy)-2-oxopyridin-1(2H)-yl]methyl}-3-chlorobenzamide [Tipparaju 2010]; 4-{[4-(benzyloxy)-2-oxopyridin-1(2H)-yl]methyl}-3-chlorobenzoic acid [Tipparaju 2010]
Inhibitors (-) in Toxoplasma gondii: 4-{[4-(benzyloxy)-2-oxopyridin-1(2H)-yl]methyl}-3-chlorobenzonitrile [Tipparaju 2010]; 5-chloro-2-(2,4-dichlorophenoxy)phenol [Tipparaju 2010]; 5-chloro-2-(2,4-dichlorophenoxy)phenyl 2,2-dimethylpropanoate [Tipparaju 2010]; 5-chloro-2-(2-nitrophenoxy)phenol [Tipparaju 2010]; 5-chloro-2-(4-hydroxyphenoxy)phenol [Tipparaju 2010]; 5-chloro-2-(4-nitrophenoxy)phenol [Tipparaju 2010]; 5-chloro-2-(pyrazin-2-yloxy)phenol [Tipparaju 2010]; 5-chloro-2-(pyridin-3-yloxy)phenol [Tipparaju 2010]; 5-chloro-2-phenoxyaniline [Tipparaju 2010]; 5-chloro-2-phenoxyphenol [Tipparaju 2010]; 5-propyl-2-[4-(2H-tetrazol-5-yl)phenoxy]benzene-1,3-diol [Tipparaju 2010]; drug design, synthesis, and evaluation of the compounds concerning antiparasite activity and toxicity to host cells, overview [Tipparaju 2010]; N-(3-aminophenyl)-2-(4-nitrophenoxy)acetamide [Tipparaju 2010]; N-(4-methoxyphenyl)-2-(4-nitrophenoxy)acetamide [Tipparaju 2010]; N-(5-chloro-2-phenoxyphenyl)-2,2-dimethylpropanamide [Tipparaju 2010]; N-[2-(4-chloro-2-hydroxyphenoxy)phenyl]acetamide [Tipparaju 2010]; N-[4-(4-chloro-2-hydroxyphenoxy)phenyl]acetamide [Tipparaju 2010]; N-[5-(4-chloro-2-hydroxyphenoxy)pyridin-2-yl]acetamide [Tipparaju 2010]; N1-phenylbenzene-1,2,4-triamine [Tipparaju 2010]; [3-(2-hydroxy-4-propylphenoxy)phenyl]boronic acid [Tipparaju 2010]; 1-[4-[4-(4-chloro-2-hydroxyphenoxy)phenyl]piperazin-1-yl]ethan-1-one (25% inhibition 0.001 mM) [Cheng 2013]; 1-[5-(4-chloro-2-hydroxyphenoxy)thiophen-2-yl]propan-1-one (75% inhibition 0.001 mM) [Cheng 2013]; 5-(4-chloro-2-hydroxyphenoxy)-N-(5-methyl-1,2-oxazol-3-yl)furan-2-carboxamide (90% inhibition 0.001 mM) [Cheng 2013]; 5-(4-chloro-2-hydroxyphenoxy)-N-methylfuran-2-carboxamide (46% inhibition 0.001 mM) [Cheng 2013]; 5-(4-chloro-2-hydroxyphenoxy)-N-[4-(prop-1-en-2-yl)piperazin-1-yl]furan-2-carboxamide (45% inhibition 0.001 mM) [Cheng 2013]; 5-(4-chloro-2-hydroxyphenoxy)furan-2-carboxylic acid (79% inhibition 0.001 mM) [Cheng 2013]; 5-(4-chloro-2-hydroxyphenoxy)thiophene-2-carboxylic acid (48% inhibition 0.001 mM) [Cheng 2013]; 5-chloro-2-[(5-[[4-(prop-1-en-2-yl)piperazin-1-yl]methyl]thiophen-2-yl)oxy]phenol (73% inhibition 0.001 mM) [Cheng 2013]; 5-chloro-2-[(naphthalen-2-yl)oxy]phenol (91% inhibition 0.001 mM) [Cheng 2013]; 5-chloro-2-[(quinolin-6-yl)oxy]phenol (87% inhibition 0.001 mM) [Cheng 2013]; 5-chloro-2-[2-chloro-4-(trifluoromethyl)phenoxy]phenol (95% inhibition 0.001 mM) [Cheng 2013]; 5-chloro-2-[4-(4-methylpiperazin-1-yl)phenoxy]phenol (81% inhibition 0.001 mM) [Cheng 2013]
Inhibitors (-) in Toxoplasma gondii: 5-chloro-2-[4-(morpholin-4-yl)phenoxy]phenol (74% inhibition 0.001 mM) [Cheng 2013]; 5-chloro-2-[4-(piperidine-1-sulfonyl)phenoxy]phenol (78% inhibition 0.001 mM) [Cheng 2013]; 5-chloro-2-[4-(pyrrolidine-1-sulfonyl)phenoxy]phenol (81% inhibition 0.001 mM) [Cheng 2013]; 5-chloro-2-[4-[(4-methylpiperazin-1-yl)methyl]phenoxy]phenol (32% inhibition 0.001 mM) [Cheng 2013]; N-(4-chloro-2-hydroxyphenyl)-1-methyl-3-(trifluoromethyl)-1H-pyrazole-4-carboxamide (27% inhibition 0.001 mM) [Cheng 2013]; tert-butyl 4-[5-(4-chloro-2-hydroxyphenoxy)thiophene-2-carbonyl]piperazine-1-carboxylate (76% inhibition 0.001 mM) [Cheng 2013]; triclosan (98% inhibition at 0.001 mM) [Cheng 2013]; [5-(4-chloro-2-hydroxyphenoxy)thiophen-2-yl](piperazin-1-yl)methanone (60% inhibition 0.001 mM) [Cheng 2013]
IC50 in Toxoplasma gondii: 0.000015 mM for triclosan (pH and temperature not specified in the publication) [Cheng 2013]; 0.00003 mM for 5-chloro-2-[2-chloro-4-(trifluoromethyl)phenoxy]phenol (pH and temperature not specified in the publication) [Cheng 2013]; 0.000041 mM for 5-chloro-2-[(naphthalen-2-yl)oxy]phenol (pH and temperature not specified in the publication) [Cheng 2013]; 0.000058 mM for 5-(4-chloro-2-hydroxyphenoxy)-N-(5-methyl-1,2-oxazol-3-yl)furan-2-carboxamide (pH and temperature not specified in the publication) [Cheng 2013]; 0.000135 mM for 5-chloro-2-[(quinolin-6-yl)oxy]phenol (pH and temperature not specified in the publication) [Cheng 2013]; 0.000225 mM for 5-chloro-2-[4-(4-methylpiperazin-1-yl)phenoxy]phenol (pH and temperature not specified in the publication) [Cheng 2013]; 0.000965 mM for 5-chloro-2-[(5-[[4-(prop-1-en-2-yl)piperazin-1-yl]methyl]thiophen-2-yl)oxy]phenol (pH and temperature not specified in the publication) [Cheng 2013]
Function in Toxoplasma gondii: physiological function (enoyl reductase, ENR, a type II fatty acid synthase enzyme essential in parasites but not present in host animals) [Tipparaju 2010]
Source tissue in Toxoplasma gondii: tachyzoite [Tipparaju 2010]
Crystal structure in Toxoplasma gondii: crystals of enoyl reductase in complex with NAD+ and triclosan, data are collected to beyond 2.6 A [Muench 2006]; enzyme in complex with NAD+ and 19, X-ray diffraction structure determination and analysis at 2.7 A resolution [Tipparaju 2010]
Cloning in Toxoplasma gondii: into the pMALc2x vector without signal peptide coding sequence, a second construct contains in addition the sequence of the TEV protease cleaving site followed by a hexahistidine tag [Muench 2006]
Purification in Toxoplasma gondii: using a HiTrap Chelating HP and an amylose column [Muench 2006]
Application in Toxoplasma gondii: medicine (antibacterial target) [Muench 2006]
Names used in Toxoplasma gondii: enoyl reductase [Muench 2006, Tipparaju 2010]; enoyl-[acyl-carrier-protein] reductase [Muench 2006]; ENR [Muench 2006, Tipparaju 2010, Cheng 2013]; enoyl-ACP reductase [Cheng 2013]; enoyl-acyl carrier protein [Cheng 2013]

Protein in Burkholderia mallei: fabV (Q62L02) (fabV (Q62L02): gene fabV) [Lu 2010]
Reaction and mechanism in Burkholderia mallei: an acyl-[acyl-carrier protein] + NAD+ = a trans-2,3-dehydroacyl-[acyl-carrier protein] + NADH + H+ (detailed kinetic analysis of the sequential bi-bi mechanism with NADH binding first and NAD+ dissociating last. The catalytic tyrosine (Y235) and lysine (K244) residues are organized in the consensus Tyr-(Xaa)8-Lys motif. Both Y235 and K244 are involved in acid-base chemistry during substrate reduction) [Lu 2010]; an acyl-[acyl-carrier protein] + NAD+ = a trans-2,3-dehydroacyl-[acyl-carrier protein] + NADH + H+ (sequential Bi Bi mechanism with NADH binding first and NAD+ dissociating last) [Lu 2010]
Substrates and products in Burkholderia mallei: (2E)-2-dodecenoyl-CoA + NADH + H+ -> dodecanoyl-CoA + NAD+ [Lu 2010]; crotonyl-[acyl-carrier protein] + NAD+ -> ? + NADH + H+ [Lu 2010]; crotonyl-[acyl-carrier protein] + NADH -> butyryl-[acyl-carrier protein] + NAD+ [Lu 2010]; activity measurement using NAD+ cofactor and substrate 2-dodecenoyl-CoA [Lu 2010]
Cofactors in Burkholderia mallei: NADH [Lu 2010]
Activators (+) in Burkholderia mallei: NaCl (optimal oionic strength 0.62 mM) [Lu 2010]
Inhibitors (-) in Burkholderia mallei: triclosan (a rapid, reversible inhibitor of bmFabV, and a competitive inhibitor with respect to NADH and an uncompetitive inhibitor with respect to the substrate 2-dodecenoyl-CoA. Triclosan binds to the enzyme-NAD+ product complex which is in rapid and reversible equilibrium with other intermediates on the reaction pathway; competitive inhibitor with respect to NADH and an uncompetitive inhibitor with respect to the substrate 2-dodecenoyl-CoA) [Lu 2010]
Ki in Burkholderia mallei: inhibition kinetics, overview [Lu 2010]; 0.0004 mM for triclosan (versus 2-dodecenoyl-CoA, pH 7.8, 25°C) [Lu 2010]; 0.0004 mM for triclosan (substrate 2-dodecenoyl-CoA, pH 7.9, 25°C) [Lu 2010]
KM in Burkholderia mallei: Km for NADH of 0.023 mM, a Km for 2-dodecenoyl-CoA of 0.0025 mM, and a kcat of 20.7 s-1. Steady-state kinetics, overview [Lu 2010]; 0.0022 mM for (2E)-2-dodecenoyl-CoA (mutant Y235S, pH 7.9, 25°C) [Lu 2010]; 0.0027 mM for (2E)-2-dodecenoyl-CoA (mutant Y235A, pH 7.9, 25°C) [Lu 2010]; 0.0044 mM for (2E)-2-dodecenoyl-CoA (wild-type, pH 7.9, 25°C) [Lu 2010]; 0.006 mM for NADH (mutant Y235S, pH 7.9, 25°C) [Lu 2010]; 0.0072 mM for (2E)-2-dodecenoyl-CoA (mutant K244A, pH 7.9, 25°C) [Lu 2010]; 0.0075 mM for (2E)-2-dodecenoyl-CoA (mutant K244R, pH 7.9, 25°C) [Lu 2010]; 0.023 mM for NADH (mutant Y235A, pH 7.9, 25°C) [Lu 2010]; 0.023 mM for NADH (wild-type, pH 7.9, 25°C) [Lu 2010]; 0.025 mM for crotonyl-[acyl-carrier protein] (pH 7.9, 25°C) [Lu 2010]; 0.028 mM for NADH (mutant K245M, pH 7.9, 25°C) [Lu 2010]; 0.028 mM for (2E)-2-dodecenoyl-CoA (mutant K245M, pH 7.9, 25°C) [Lu 2010]; 0.066 mM for NADH (mutant K244A, pH 7.9, 25°C) [Lu 2010]; 0.069 mM for NADH (mutant K244R, pH 7.9, 25°C) [Lu 2010]
kcat in Burkholderia mallei: 0.022 s-1 for (2E)-2-dodecenoyl-CoA (mutant K244R, pH 7.9, 25°C) [Lu 2010]; 0.08 s-1 for (2E)-2-dodecenoyl-CoA (mutant Y235A, pH 7.9, 25°C) [Lu 2010]; 0.1 s-1 for (2E)-2-dodecenoyl-CoA (mutant Y235S, pH 7.9, 25°C) [Lu 2010]; 0.18 s-1 for (2E)-2-dodecenoyl-CoA (mutant K244A, pH 7.9, 25°C) [Lu 2010]; 0.3 s-1 for (2E)-2-dodecenoyl-CoA (mutant K245M, pH 7.9, 25°C) [Lu 2010]; 28.8 s-1 for (2E)-2-dodecenoyl-CoA (wild-type, pH 7.9, 25°C) [Lu 2010]
kcat/KM in Burkholderia mallei: 0.011 mM-1 s-1 for (2E)-2-dodecenoyl-CoA (mutant K245M, pH 7.9, 25°C) [Lu 2010]; 0.025 mM-1 s-1 for (2E)-2-dodecenoyl-CoA (mutant K244A, pH 7.9, 25°C) [Lu 2010]; 0.028 mM-1 s-1 for (2E)-2-dodecenoyl-CoA (mutant K244R, pH 7.9, 25°C) [Lu 2010]; 0.03 mM-1 s-1 for (2E)-2-dodecenoyl-CoA (mutant Y235A, pH 7.9, 25°C) [Lu 2010]; 0.047 mM-1 s-1 for (2E)-2-dodecenoyl-CoA (mutant Y235S, pH 7.9, 25°C) [Lu 2010]; 6.5 mM-1 s-1 for (2E)-2-dodecenoyl-CoA (wild-type, pH 7.9, 25°C) [Lu 2010]
Function in Burkholderia mallei: metabolism (enoyl-ACP reductases catalyze the final step in the elongation cycle of the bacterial fatty acid biosynthesis, FAS-II, pathway, but FabV is distinct and belongs to another class of enoyl-acyl carrier protein reductases, overview) [Lu 2010]
Variants in Burkholderia mallei: K244A (site-directed mutagenesis) [Lu 2010]; K244A (mutation does not induce major structural alterations. 110fold decrease in kcat value) [Lu 2010]; K244A/K245A (loss of activity) [Lu 2010]; K244A/K245A (site-directed mutagenesis) [Lu 2010]; K244R (site-directed mutagenesis) [Lu 2010]; K244R (mutation does not induce major structural alterations. 950fold decrease in kcat value) [Lu 2010]; K245M (site-directed mutagenesis) [Lu 2010]; K245M (mutation does not induce major structural alterations. 3fold increase in Km value for substrate dodecanoyl-CoA, 70fold decrease in kcat for substrate reduction) [Lu 2010]; Y235A (site-directed mutagenesis) [Lu 2010]; Y235A (mutation does not induce major structural alterations. 280fold decrease in kcat/Km ratio) [Lu 2010]; Y235S (site-directed mutagenesis) [Lu 2010]; Y235S (mutation does not induce major structural alterations. 280fold decrease in kcat/Km ratio) [Lu 2010]
pH optimum in Burkholderia mallei: 7.9 [Lu 2010]; 7.9 (assay at) [Lu 2010]
pH range in Burkholderia mallei: 6.6-8.5 [Lu 2010]
Temperature optimum in Burkholderia mallei: 25 °C (assay at) [Lu 2010]
Cloning in Burkholderia mallei: gene fabV, expression of His-tagged wild-type and mutant enzymes in Escherichia coli BL21(DE3), theN-terminal His-tag in bmFabv does not have a dramatic effect on catalytic activity [Lu 2010]
Purification in Burkholderia mallei: recombinant His-tagged wild-type and mutant enzymes from Escherichia coli BL21(DE3) by nickel affinity chromatography [Lu 2010]
Names used in Burkholderia mallei: BMA0885 [Lu 2010]; enoyl-ACP reductase [Lu 2010]; FabV [Lu 2010]; the enzyme is a member of the short chain dehydrogenase/reductase superfamily [Lu 2010]

Protein in Streptococcus pneumoniae: studied in [Marrakchi 2003, Seefeld 2003, Kwon 2009, Kwon 2013]; fabK (Q8DR17) [Saito 2006, Saito 2008]
Natural substrates and products in Streptococcus pneumoniae: FabK catalyzes the reduction of enoyl-ACPs with the concomitant oxidation of NADH [Saito 2008]
Substrates and products in Streptococcus pneumoniae: trans-but-2-enoyl-[acyl-carrier protein] + NADH -> butanoyl-[acyl-carrrier-protein] + NAD+ (highly selective for NADH) [Marrakchi 2003]; trans-2-dodecenoyl-[acyl-carrier protein] + NADH -> dodecanoyl-ACP + NAD+ [Seefeld 2003]; crotonyl-CoA + NAD+ -> ? (inhibition assay) [Saito 2008]; crotonyl-CoA + NADH + H+ -> butyryl-CoA + NAD+ [Saito 2008]; activity measurement by reduction of the trans-2-octenoyl N-acetylcysteamine as substrate and NADH as cofactor [Kwon 2009]
Cofactors in Streptococcus pneumoniae: FMN [Marrakchi 2003, Saito 2008]; NADH [Marrakchi 2003, Seefeld 2003, Saito 2008, Kwon 2009]
Metals and ions in Streptococcus pneumoniae: Cs+ (activation by univalent cations in descending order, NH4+, Rb+, Cs+, K+, and Na+) [Marrakchi 2003]; K+ (activation by univalent cations in descending order, NH4+, Rb+, Cs+, K+, and Na+) [Marrakchi 2003]; Na+ (activation by univalent cations in descending order, NH4+, Rb+, Cs+, K+, and Na+) [Marrakchi 2003]; NH4+ (15fold activation at 100 mM) [Marrakchi 2003]; Rb+ (activation by univalent cations in descending order, NH4+, Rb+, Cs+, K+, and Na+) [Marrakchi 2003]
Inhibitors (-) in Streptococcus pneumoniae: (E)-N-methyl-N-(1-methyl-1H-indol-3-ylmethyl)-3-(7-oxo-5,6,7,8-tetrahydro-1,8-naphthyridin-3-yl)acrylamide (0.005 mM, 50% inhibition) [Seefeld 2003]; (E)-N-methyl-N-(2-methyl-1H-indol-3-ylmethyl)-3-(7-oxo-5,6,7,8-tetrahydro-1,8-naphthyridin-3-yl)acrylamide (0.006 mM, 50% inhibition) [Seefeld 2003]; AG205 [Saito 2008]; methyl 2-[[(1H-benzimidazol-2-ylmethyl)carbamoyl]amino]-1,3-benzothiazole-6-carboxylate (AG205) [Saito 2008]; NADH [Saito 2008]; sodium (4-[2-[([[5-(pyridin-2-ylsulfanyl)-1,3-thiazol-2-yl]carbamoyl]amino)methyl]-1H-imidazol-4-yl]phenoxy)acetate (competitive inhibitor with respect to NADH and uncompetitive inhibitor with respect to crotonyl-CoA) [Saito 2008]; aquastatin A (a natural inhibitor from the fungus Sporothrix sp. strain FN611, prevents the growth of Staphylococcus pneumoniae with minimum inhibitory concentration of 0.064-0.128 mg/ml, overview) [Kwon 2009]; degalactosylated aquastatin A (a natural inhibitor from the fungus Sporothrix sp. strain FN611) [Kwon 2009]; panosialin A (acylbenzenediol sulfate metabolites from Streptomyces sp. AN1761, potently inhibits bacterial enoyl-ACP reductases of Staphylococcus aureus, Streptococcus pneumoniae, and Mycobacterium tuberculosis) [Kwon 2013]; panosialin B (acylbenzenediol sulfate metabolites from Streptomyces sp. AN1761, potently inhibits bacterial enoyl-ACP reductases of Staphylococcus aureus, Streptococcus pneumoniae, and Mycobacterium tuberculosis) [Kwon 2013]; panosialin wA (acylbenzenediol sulfate metabolites from Streptomyces sp. AN1761, potently inhibits bacterial enoyl-ACP reductases of Staphylococcus aureus, Streptococcus pneumoniae, and Mycobacterium tuberculosis) [Kwon 2013]; panosialin wB (acylbenzenediol sulfate metabolites from Streptomyces sp. AN1761, potently inhibits bacterial enoyl-ACP reductases of Staphylococcus aureus, Streptococcus pneumoniae, and Mycobacterium tuberculosis) [Kwon 2013]
Ki in Streptococcus pneumoniae: 0.000011 mM for sodium (4-[2-[([[5-(pyridin-2-ylsulfanyl)-1,3-thiazol-2-yl]carbamoyl]amino)methyl]-1H-imidazol-4-yl]phenoxy)acetate [Saito 2008]; 0.000029 mM for NADH [Saito 2008]
IC50 in Streptococcus pneumoniae: 0.0092 mM for aquastatin A (FabK, pH 6.5, 30°C) [Kwon 2009]; 0.0106 mM for degalactosylated aquastatin A (FabI, pH 6.5, 30°C) [Kwon 2009]; 0.0039 mM for panosialin A (pH 6.5, temperature not specified in the publication) [Kwon 2013]; 0.0052 mM for panosialin B (pH 6.5, temperature not specified in the publication) [Kwon 2013]; 0.0052 mM for panosialin wA (pH 6.5, temperature not specified in the publication) [Kwon 2013]; 0.0055 mM for panosialin wB (pH 6.5, temperature not specified in the publication) [Kwon 2013]
KM in Streptococcus pneumoniae: 0.009 mM for trans-but-2-enoyl-[acyl-carrier protein] (30°C, pH 6.5, in the presence of 100 mM NH4+) [Marrakchi 2003]; 0.023 mM for NADH (30°C, pH 6.5, in the presence of 100 mM NH4+) [Marrakchi 2003]; 0.007 mM for crotonyl-CoA [Saito 2008]; 0.067 mM for NADH [Saito 2008]
kcat in Streptococcus pneumoniae: 0.016 s-1 for trans-but-2-enoyl-[acyl-carrier protein] (30°C, pH 6.5, in the absence of 100 mM NH4+) [Marrakchi 2003]; 70 s-1 for trans-but-2-enoyl-[acyl-carrier protein] (30°C, pH 6.5, in the presence of 100 mM NH4+) [Marrakchi 2003]
Subunits in Streptococcus pneumoniae: dimer (x-ray crystallography) [Saito 2008]
pH optimum in Streptococcus pneumoniae: 7 (inhibition assay) [Saito 2008]; 6.5 (assay at) [Kwon 2009]
Temperature optimum in Streptococcus pneumoniae: 30 °C (assay at) [Kwon 2009]
Crystal structure in Streptococcus pneumoniae: SeMet-substituted crystals are grown by the hanging-drop vapour-diffusion method, diffraction data are collected to 2.00 A resolution [Saito 2006]; in complex with 1, hanging drop vapour diffusion method, with 0.1 M MES, pH 5.5-7.0, 0.1 M NH4Cl, 0.2 M CaCl2, 8-15% 2-methyl-2,4-pentanediol , 8-15% polyethyleneglycol 1000, and 5 mM dithiothreitol [Saito 2008]; the crystal structure of enoyl-acyl carrier protein reductase is determined at 1.7 A, in complex with a phenylimidazole derivative inhibitor at 2.3 A [Saito 2008]
Cloning in Streptococcus pneumoniae: expression in Escherichia coli [Marrakchi 2003]; into the pET-21b+ vector for expression in the Escherichia coli methionine auxotroph B834DE3 [Saito 2006]
Purification in Streptococcus pneumoniae: recombinant FabK [Marrakchi 2003]; using a Ni-NTA agarose, a POROS HQ20 and a Resource PHE column, and by gel filtration [Saito 2006]
Application in Streptococcus pneumoniae: medicine (antibacterial target) [Saito 2006]; medicine (targeting enoyl-ACP reductase is an attractive approach for the development of novel antibacterials) [Saito 2008]; drug development (the bacterial enoyl-ACP reductase is a target for antibacterial drug development) [Kwon 2009]
Names used in Streptococcus pneumoniae: FabK [Marrakchi 2003, Seefeld 2003, Saito 2006, Saito 2008, Kwon 2009]; enoyl-ACP reductase [Saito 2006, Kwon 2009]; enoyl-[acyl-carrier-protein] reductase [Saito 2006]; enoyl-acyl carrier protein reductase [Saito 2008, Kwon 2009]; FabI [Kwon 2013]

Protein in Brassica napus: studied in [Fisher 2000, Slabas 1990, Slabas 1986b, Rafferty 1994]; rape [Cottingham 1989, Cottingham 1988, Slabas 1986a]; P80030 (mutant A138G) [Roujeinikova 1999]
Natural substrates and products in Brassica napus: enoyl esters of acyl-carrier protein + NADH -> ? (lipid biosynthesis in plants) [Slabas 1990]; enoyl esters of acyl-carrier protein + NADH -> ? [Cottingham 1989]
Substrates and products in Brassica napus: crotonyl-CoA + NADH -> butyryl-CoA + NAD+ [Cottingham 1989, Cottingham 1988, Slabas 1986a, Slabas 1986b]; crotonyl-[acyl-carrier protein] + NADH -> butyryl-[acyl-carrier protein] + NAD+ [Slabas 1986a]; reduction of carbon-carbon double bond [Roujeinikova 1999]
Cofactors in Brassica napus: NADH (absolute specificity) [Slabas 1986a]
Inhibitors (-) in Brassica napus: CoASH (competitive inhibitor with crotonyl CoA as substrate) [Cottingham 1989]; Phenylglyoxal (98% inhibition at 4.8 mM within 30 min, reversible inhibition by binding at the active site, inhibition is prevented by CoA, ADP, AMP) [Cottingham 1989]; iodoacetamide (no inhibition at 10 mM) [Slabas 1986a]; N-ethylmaleimide (no inhibition at 1 mM, 97% inhibition at 10 mM, inhibition can be partially reversed by dithiothreitol) [Slabas 1986a]; p-chloromercuribenzoate (complete inhibition at 0.1 mM, inhibition can be prevented by preincubation with crotonyl-CoA) [Slabas 1986a]; 6-methyl-2-(propane-1-sulfonyl)-4a,7a-dihydro-2H-thieno[3,2-d][1,2,3]diazaborinin-1-ol [Roujeinikova 1999]
Ki in Brassica napus: 2.4 mM for CoASH [Cottingham 1989]
KM in Brassica napus: 0.001 mM for crotonyl-[acyl-carrier protein] (Km is 0.001mM or less) [Slabas 1986a]; 0.0076 mM for NADH [Slabas 1986a]; 0.178 mM for crotonyl-CoA [Slabas 1986a]
Specific activity in Brassica napus: 155.5 µmol/min/mg [Cottingham 1988]; 200 µmol/min/mg [Slabas 1986a]
Localisation in Brassica napus: plastid (thylakoid membrane) [Slabas 1990]
Source tissue in Brassica napus: leaf [Slabas 1990]; seed [Slabas 1990, Cottingham 1989, Cottingham 1988, Slabas 1986a, Slabas 1986b, Rafferty 1994]
Subunits in Brassica napus: tetramer (2 * 348000 + 2 * 33600) [Slabas 1990, Slabas 1986b]; two polypeptides which differ in molecular mass by about 1000 Da [Cottingham 1988]; tetramer (alpha2beta2, 2 *: 34800, 2 * 33600, SDS-PAGE) [Slabas 1986a]; tetramer (homotetramer) [Rafferty 1994]
Molecular weight in Brassica napus: 33600 Da (2 * 348000 + 2 * 33600) [Slabas 1990, Slabas 1986b]; 35000 Da (monomeric form, SDS-PAGE) [Slabas 1990]; 140000 Da [Slabas 1990, Slabas 1986b]; 348000 Da (2 * 348000 + 2 * 33600) [Slabas 1990, Slabas 1986b]; 33600 Da (alpha2beta2, 2 *: 34800, 2 * 33600, SDS-PAGE) [Slabas 1986a]; 140000 Da (gel filtration) [Slabas 1986a]; 34000 Da (monomeric form, SDS-PAGE) [Slabas 1986b]
pH optimum in Brassica napus: 6 (in 3-(N-morpholino)propane sulfonate buffer) [Slabas 1986a]
pH range in Brassica napus: 4.5-8.5 [Slabas 1986a, Slabas 1986b]
Storage in Brassica napus: -70°C, at least 3 months, survives only 1 freeze thaw cycle [Slabas 1986a]
Crystal structure in Brassica napus: complexed with NAD+ or crotonyl-CoA, hanging drop vapor diffusion method [Rafferty 1994]; complexed with NAD+, NADH or thienodiazaborine, hanging drop vapor diffusion method [Rafferty 1994]
Purification in Brassica napus: homogeneity [Slabas 1986a]

Protein in Spinacia oleracea: studied in [Shimakata 1982a]; var. Viroflay [Shimakata 1982c]
Substrates and products in Spinacia oleracea: 2-decenoyl-[acyl-carrier protein] + NADH -> decanoyl-[acyl-carrier protein] + NAD+ [Shimakata 1982a, Shimakata 1982c]; 2-dodecenoyl-[acyl-carrier protein] + NADH -> dodecanoyl-[acyl-carrier protein] + NAD+ [Shimakata 1982a]; 2-hexadecenoyl-[acyl-carrier protein] + NADH -> hexadecanoyl-[acyl-carrier protein] + NAD+ [Shimakata 1982a]; 2-hexenoyl-[acyl-carrier protein] + NADH -> hexanoyl-[acyl-carrier protein] + NAD+ (fast reduction) [Shimakata 1982a]; 2-octenoyl-[acyl-carrier protein] + NADH -> octanoyl-[acyl-carrier protein] + NAD+ (fast reduction) [Shimakata 1982a]; crotonyl-[acyl-carrier protein] + NADH -> butyryl-[acyl-carrier protein] + NAD+ [Shimakata 1982a, Shimakata 1982c]; no reduction of 3-decenoyl-[acyl-carrier-protein] [Shimakata 1982a]; substrate specificity: acyl chain length C4-C16 [Shimakata 1982a]; trans-2-decenoyl-[acyl-carrier protein] + NADH -> decanoyl-[acyl-carrier protein] + NAD+ [Shimakata 1982a]
Cofactors in Spinacia oleracea: NADH [Shimakata 1982a]; NADH (reductase I) [Shimakata 1982c]
Inhibitors (-) in Spinacia oleracea: not inhibitory: arsenite [Shimakata 1982a]; N-ethylmaleimide (not) [Shimakata 1982a]; p-chloromercuribenzoate (87% inhibition at 0.1 mM) [Shimakata 1982a]
KM in Spinacia oleracea: 0.0029 mM for 2-hexadecenoyl-[acyl-carrier protein] [Shimakata 1982a]; 0.00552 mM for 2-decenoyl-[acyl-carrier protein] [Shimakata 1982a]; 0.0062 mM for 2-hexenoyl-[acyl-carrier protein] [Shimakata 1982a]; 0.0097 mM for crotonyl-[acyl-carrier protein] [Shimakata 1982a]; 0.011 mM for NADH [Shimakata 1982a]; 0.0133 mM for 2-octenoyl-[acyl-carrier protein] [Shimakata 1982a]; 0.0014 mM for crotonyl-[acyl-carrier protein] (reductase I) [Shimakata 1982c]; 0.003 mM for NADH (reductase I) [Shimakata 1982c]; 0.003 mM for 2-decenoyl-[acyl-carrier protein] (reductase I) [Shimakata 1982c]
Specific activity in Spinacia oleracea: 63.69 µmol/min/mg [Shimakata 1982a]; specific activity of reductase I and II incrude extracts [Shimakata 1982c]
Source tissue in Spinacia oleracea: leaf [Shimakata 1982a]; leaf (no reductase I activity in crude extracts) [Shimakata 1982c]
Subunits in Spinacia oleracea: tetramer (4 * 32500, SDS-PAGE) [Shimakata 1982a]
Molecular weight in Spinacia oleracea: 32500 Da (monomeric form, SDS-PAGE) [Shimakata 1982a]; 115000 Da (gel filtration) [Shimakata 1982a]
pH optimum in Spinacia oleracea: 6.4 [Shimakata 1982a]; 6.1 [Shimakata 1982c]
Temperature optimum in Spinacia oleracea: 6.4 °C [Shimakata 1982a]
Storage in Spinacia oleracea: -20°C, 2 months [Shimakata 1982a]; -20°C, at least 3 months without loss of activity [Shimakata 1982c]
Purification in Spinacia oleracea: homogeneity [Shimakata 1982a]; two different forms I and II [Shimakata 1982c]

References:
[Shimakata 1982a] Shimakata, T.; Stumpf, P.K. Purification and characterizations of beta-ketoacyl-[acyl-carrier-protein] reductase, beta-hydroxyacyl-[acylcarrier-protein] dehydrase, and enoyl-[acyl-carrier-protein] reductase from Spinacia oleracea leaves (1982), Arch. Biochem. Biophys., 218, 77-91.
[Shimakata 1982c] Shimakata, T.; Stumpf, P.K. Fatty acid synthetase of Spinacia oleracea leaves (1982), Plant Physiol., 69, 1257-1262.
[Fisher 2000] Fisher, M.; Kroon, J.T.M.; Martindale, W.; Stuitje, A.R.; Slabas, A.R.; Rafferty, J.B. The x-ray structure of Brassica napus beta-keto acyl carrier protein reductase and its implications for substrate binding and catalysis (2000), Structure, 8, 339-347.
[Slabas 1990] Slabas, A.R.; Cottingham, I.R.; Austin, A.; Hellyer, A.; Safford, R.; Smith, C.G. Immunological detection of NADH-specific enoyl-ACP reductase from rape seed (Brassica napus)-induction, relationship of alpha and beta polypeptides, mRNA translation and interaction with ACP (1990), Biochim. Biophys. Acta, 1039, 181-188.
[Cottingham 1989] Cottingham, I.R.; Austin, A.J.; Slabas, A.R. Inhibition and covalent modification of rape seed (Brassica napus) enoyl ACP reductase by phenylglyoxal (1989), Biochim. Biophys. Acta, 995, 273-278.
[Cottingham 1988] Cottingham, I.R.; Austin, A.; Sidebottom, C.; Slabas, A.R. Purified enoyl-[acyl-carrier-protein] reductase frome rape seed (Brassica napus) contains two closely related polypeptides which differ by a six-amino-acid N-terminal extension (1988), Biochim. Biophys. Acta, 854, 201-207.
[Slabas 1986a] Slabas, A.R.; Sidebottom, C.M.; Hellyer, A.; Kessell, R.M.J.; Tombs, M.P. Induction, purification and characterization of NADH-specific enoyl acyl carrier protein reductase from developing seeds of oil seed rape (Brassica napus) (1986), Biochim. Biophys. Acta, 877, 271-280.
[Slabas 1986b] Slabas, A.R.; Sidebottom, C.M.; Kessell, R.M.J; Hellyer, A.; Tombs, M.P. Oilseed rape NADH enoyl acyl-carrier protein reductase (1986), Biochem. Soc. Trans., 14, 581-582.
[Rafferty 1994] Rafferty, J.B.; Simon, J.W.; Stuitje, A.R.; Slabas, A.R.; Fawcett, T.; Rice, D.W. Crystallization of the NADH-specific enoyl acyl carrier protein reductase from Brassica napus (1994), J. Mol. Biol., 237, 240-242.
[Roujeinikova 1999] Roujeinikova, A.; Sedelnikova, S.; De Boer, G.J.; Stuitje, A.R.; Slabas, A.R.; Rafferty, J.B.; Rice, D.W. Inhibitor binding studies on enoyl reductase reveal conformational changes related to substrate recognition (1999), J. Biol. Chem., 274, 30811-30817.
[Marrakchi 2003] Marrakchi, H.; Dewolf, W.E., Jr.; Quinn, C.; West, J.; Polizzi, B.J.; So, C.Y.; Holmes, D.J.; Reed, S.L.; Heath, R.J.; Payne, D.J.; Rock, C.O.; Wallis, N.G. Characterization of Streptococcus pneumoniae enoyl-(acyl-carrier protein) reductase (FabK) (2003), Biochem. J., 370, 1055-1062.
[Seefeld 2003] Seefeld, M.A.; Miller, W.H.; Newlander, K.A.; Burgess, W.J.; DeWolf, W.E., Jr.; Elkins, P.A.; Head, M.S.; Jakas, D.R.; Janson, C.A.; Keller, P.M.; Manley, P.J.; Moore, T.D.; Payne, D.J.; Pearson, S.; Polizzi, B.J.; Qiu, X.; Rittenhouse, S.F.; Uzinskas, I.N.; Wallis, N.G.; Huffman, W.F. Indole naphthyridinones as inhibitors of bacterial enoyl-ACP reductases FabI and FabK (2003), J. Med. Chem., 46, 1627-1635.
[Muench 2006] Muench, S.P.; Prigge, S.T.; Zhu, L.; Kirisits, M.J.; Roberts, C.W.; Wernimont, S.; McLeod, R.; Rice, D.W. Expression, purification and preliminary crystallographic analysis of the Toxoplasma gondii enoyl reductase (2006), Acta Crystallogr. Sect. F, F62, 604-606.
[Saito 2006] Saito, J.; Yamada, M.; Watanabe, T.; Kitagawa, H.; Takeuchi, Y. Crystallization and preliminary X-ray analysis of enoyl-acyl carrier protein reductase (FabK) from Streptococcus pneumoniae (2006), ACTA CRYSTALLOGR. SECT. F, 62, 576-578.
[Saito 2008] Saito, J.; Yamada, M.; Watanabe, T.; Iida, M.; Kitagawa, H.; Takahata, S.; Ozawa, T.; Takeuchi, Y.; Ohsawa, F. Crystal structure of enoyl-acyl carrier protein reductase (FabK) from Streptococcus pneumoniae reveals the binding mode of an inhibitor (2008), Protein Sci., 17, 691-699.
[Lu 2010] Lu, H.; Tonge, P.J. Mechanism and inhibition of the FabV enoyl-ACP reductase from Burkholderia mallei (2010), Biochemistry, 49, 1281-1289.
[Kwon 2009] Kwon, Y.J.; Fang, Y.; Xu, G.H.; Kim, W.G. Aquastatin A, a new inhibitor of enoyl-acyl carrier protein reductase from Sporothrix sp. FN611 (2009), Biol. Pharm. Bull., 32, 2061-2064.
[Tipparaju 2010] Tipparaju, S.K.; Muench, S.P.; Mui, E.J.; Ruzheinikov, S.N.; Lu, J.Z.; Hutson, S.L.; Kirisits, M.J.; Prigge, S.T.; Roberts, C.W.; Henriquez, F.L.; Kozikowski, A.P.; Rice, D.W.; McLeod, R.L. Identification and development of novel inhibitors of Toxoplasma gondii enoyl reductase (2010), J. Med. Chem., 53, 6287-6300.
[Kwon 2013] Kwon, Y.J.; Sohn, M.J.; Oh, T.; Cho, S.N.; Kim, C.J.; Kim, W.G. Panosialins, inhibitors of enoyl-ACP reductase from Streptomyces sp. AN1761 (2013), J. Microbiol. Biotechnol., 23, 184-188.
[Cheng 2013] Cheng, G.; Muench, S.P.; Zhou, Y.; Afanador, G.A.; Mui, E.J.; Fomovska, A.; Lai, B.S.; Prigge, S.T.; Woods, S.; Roberts, C.W.; Hickman, M.R.; Lee, P.J.; Leed, S.E.; Auschwitz, J.M.; Rice, D.W.; McLeod, R. Design, synthesis, and biological activity of diaryl ether inhibitors of Toxoplasma gondii enoyl reductase (2013), Bioorg. Med. Chem. Lett., 23, 2035-2043.